MNXR162710: SMSg 18 1 16 0 pchol 18 1 18 2

Reaction: N-(hexadecanoyl)-sphing-4-enine + Phosphatidyl choline(plasmodium,C18:1,C18:2) = Diacylglycerol(plasmodium,C18:1,C18:2) + N-(hexadecanoyl)-sphing-4-enine-1-phosphocholine
Not balanced or not checked.
Compounds:
- N-(hexadecanoyl)-sphing-4-enine (MNXM1092732; biggM:crm_pf_18_1_16_0)
- Phosphatidyl choline(plasmodium,C18:1,C18:2) (MNXM1093831; biggM:pchol_pf_18_1_18_2)
- Diacylglycerol(plasmodium,C18:1,C18:2) (MNXM1092776; biggM:dag_pf_18_1_18_2)
- N-(hexadecanoyl)-sphing-4-enine-1-phosphocholine (MNXM1094128; biggM:sphymyln_pf_18_1_16_0)

The same reaction in each source database:
- BiGG SMSg_18_1_16_0_pchol_18_1_18_2 (SMSg 18 1 16 0 pchol 18 1 18 2): N-(hexadecanoyl)-sphing-4-enine-1-phosphocholine + Diacylglycerol(plasmodium,C18:1,C18:2) = N-(hexadecanoyl)-sphing-4-enine + Phosphatidyl choline(plasmodium,C18:1,C18:2)
